Kinase: MAP3K6 (mitogen-activated protein kinase kinase kinase 6)
Organism: Homo sapiens
Source: PhosphoSitePlus kinase-substrate dataset
Notation: residue and position, then seven residues on each side, with modifiable residues in lower case

Substrates (3):
- MAPK14 (mitogen-activated protein kinase 14): T180 RHtDDEMtGyVAtRW in Pkinase (in vivo); Y182 tDDEMtGyVAtRWYR in Pkinase (in vivo)
- MAPK8 (mitogen-activated protein kinase 8): Y185 tsFMMtPyVVtRYYR in Pkinase (in vivo); T183 AGtsFMMtPyVVtRY in Pkinase (in vivo)
- MAP3K6 (mitogen-activated protein kinase kinase kinase 6): T806 GItPCTEtFTGTLQY in Pkinase (in vivo and in vitro)
